MNXR163753: 3-oxoacyl-[acyl-carrier protein]:glycerone phosphate 3-oxonacylltransferase

Reaction: Medium-chain 3-oxoacyl-[acyl-carrier protein] + dihydroxyacetone phosphate = Acyl-carrier protein + a 2-oxo-3-(phosphooxy)propyl medium-chain 3-oxoalkanoate
Not balanced or not checked.
Compounds:
- Medium-chain 3-oxoacyl-[acyl-carrier protein] (MNXM1089642; keggC:C22064), C3H2O2S*2, charge 0, SMILES [*]SC(=O)CC([*])=O
- dihydroxyacetone phosphate (MNXM77; chebi:57642), C3H5O6P, charge -2, SMILES O=C(CO)COP(=O)([O-])[O-]
- Acyl-carrier protein (MNXM740694; keggC:C00229), H4S*, charge 0, SMILES [H]S[*]([H])([H])[H]
- a 2-oxo-3-(phosphooxy)propyl medium-chain 3-oxoalkanoate (MNXM742485; chebi:141053), C6H6O8P*, charge -2, SMILES [*]C(=O)CC(=O)OCC(=O)COP(=O)([O-])[O-]
EC numbers: 2.3.1.277 (phosphorylated butenolide synthase)

The same reaction in each source database:
- KEGG R12289 (3-oxoacyl-[acyl-carrier protein]:glycerone phosphate 3-oxonacylltransferase): Medium-chain 3-oxoacyl-[acyl-carrier protein] + Glycerone phosphate <=> 2-Oxo-3-(phosphooxy)propyl 3-oxoalkanoate + Acyl-carrier protein
